MNXR122199: RXN-8250.c

Reaction: H(+) + coumarin + NADPH = 3,4-dihydrocoumarin + NADP(+)
Mass and charge balanced.
EC numbers: 1.3; 1.3.-.-

The same reaction in each source database:
- MetaCyc RXN-8250: H+ + coumarin + NADPH => 3,4-dihydrocoumarin + NADP+
- ModelSEED rxn24720 (RXN-8250.c): NADPH + H+ + Rattex = NADP + Dihydrocoumarin
- ModelSEED rxn31745 (RXN-8250; rxn1318_p): NADPH + H+ + Rattex = NADP + Dihydrocoumarin
- ModelSEED rxn31748 (RXN-8250; rxn1318_v): NADPH + H+ + Rattex = NADP + Dihydrocoumarin
